Reaction: 2 a reduced flavin (MNXM728238) + 6-deoxocastasterone (MNXM735210) + 2 O2 (MNXM735438) = 2 an oxidized flavin (MNXM729100) + castasterone (MNXM736443) + 3 H2O (WATER)
Not balanced or not checked.
Compounds:
- a reduced flavin (MNXM728238; chebi:62787), C12H11N4O2*, charge 0, SMILES [*]N1C2=CC(C)=C(C)C=C2NC2=C1NC(=O)NC2=O
- 6-deoxocastasterone (MNXM735210; chebi:20712), C28H50O4, charge 0, SMILES CC(C)[C@H](C)[C@@H](O)[C@H](O)[C@@H](C)[C@H]1CC[C@H]2[C@@H]3CC[C@H]4C[C@H](O)[C@H](O)C[C@]4(C)[C@H]3CC[C@]12C
- O2 (MNXM735438; chebi:15379), O2, charge 0, SMILES O=O
- an oxidized flavin (MNXM729100; chebi:60531), C12H8N4O2*, charge -1, SMILES [*]N1C2=CC(C)=C(C)C=C2N=C2C(=O)[N-]C(=O)N=C21
- castasterone (MNXM736443; chebi:23051), C28H48O5, charge 0, SMILES CC(C)[C@H](C)[C@@H](O)[C@H](O)[C@@H](C)[C@H]1CC[C@H]2[C@@H]3CC(=O)[C@H]4C[C@H](O)[C@H](O)C[C@]4(C)[C@H]3CC[C@]12C
- H2O (WATER; mnx:WATER), H2O, charge 0, SMILES [H]O[H]

The same reaction in each source database:
- MetaCyc: 6-deoxocastasterone + 2 dioxygen + 2 a reduced [NADPH-hemoprotein reductase] => castasterone + 3 H2O + 2 an oxidized [NADPH-hemoprotein reductase]

Names: brassinosteroid 6-oxygenase
EC numbers: 1.14.14.179 (brassinosteroid 6-oxygenase)
Source identifiers: MetaCyc RXN-22828
MetaNetX MNXR199567
